Organism: Homo sapiens
Source: CollecTRI2
Regulator class: DNA-binding transcription factor
Content: signed links from curated resources and from text mining of abstracts (ExTRI2); counts in brackets are statements of an increase or a decrease

Repressed targets (1):
- PDE1B (phosphodiesterase 1B): ExTRI2; PMID 38170777

Targets with no sign in the literature, given a positive sign by the database's default rules (1):
- CDKN2A (cyclin dependent kinase inhibitor 2A): HTRI; PMID 19340300

Regulator: ZNF189 (zinc finger protein 189)
